SLU7 (SLU7 splicing factor homolog (S. cerevisiae))
Signalling relations curated in SPIKE. Organism: Homo sapiens.

- Upstream: ATM regulates (effect not stated) SLU7 by phosphorylation [Bennetzen 2010, PMID 20164059]
- Upstream: SP1 activates (+) SLU7 by transcription regulation [Alberstein 2007, PMID 17804646]
- Upstream: MYC inhibits (-) SLU7 by transcription regulation. MYC putative target genes [Zeller 2006, PMID 17093053]
- Interacts with: PPIL3 (Y2H) [PMID 16189514]; CCDC85B (Y2H) [PMID 16189514]